MNXR107589: S,S-dimethyl-beta-propiothetin dimethyl-sulfide-lyase

Reaction: H(+) + dimethyl sulfide + acrylate = S,S-dimethyl-beta-propiothetin
Mass and charge balanced.
Compounds:
- H(+) (MNXM1; mnx:PROTON), H, charge 1, SMILES [H+]
- dimethyl sulfide (MNXM444; chebi:17437), C2H6S, charge 0, SMILES CSC
- acrylate (MNXM728199; chebi:37080), C3H3O2, charge -1, SMILES C=CC(=O)[O-]
- S,S-dimethyl-beta-propiothetin (MNXM2864; chebi:16457), C5H10O2S, charge 0, SMILES C[S+](C)CCC(=O)[O-]
EC numbers: 4.4.1.3 (dimethylpropiothetin dethiomethylase)

The same reaction in each source database:
- KEGG R02574 (S,S-dimethyl-beta-propiothetin dimethyl-sulfide-lyase): S,S-Dimethyl-beta-propiothetin <=> Dimethyl sulfide + Acrylic acid
- MetaCyc DIMETHYLPROPIOTHETIN-DETHIOMETHYLASE-RXN: dimethylsulfoniopropanoate => H+ + dimethyl sulfide + acrylate
- Rhea 19965: S,S-dimethyl-beta-propiothetin = acrylate + dimethyl sulfide + H(+)
- ModelSEED rxn01876 (S,S-Dimethyl-beta-propiothetin dimethyl-sulfide-lyase; R02574; S,S-dimethyl-beta-propiothetin dimethyl-sulfide-lyase; S,S-dimethyl-beta-propiothetin dimethyl-sulfide-lyase (acrylate-forming); desulfhydrase; dimethylpropiothetin dethiomethylase): DMSP = H+ + Acrylate + Methyl sulfide
- ModelSEED rxn19568 (desulfhydrase; DIMETHYLPROPIOTHETIN-DETHIOMETHYLASE-RXN.p; S,S-Dimethyl-beta-propiothetin dimethyl-sulfide-lyase; S,S-dimethyl-beta-propiothetin dimethyl-sulfide-lyase; S,S-dimethyl-beta-propiothetin dimethyl-sulfide-lyase (acrylate-forming); dimethylpropiothetin dethiomethylase): DMSP = H+ + Acrylate + Methyl sulfide
